Proposed new framework for the CLC Cl–/H+ transport cycle
A CLC-ec1 mutant reveals global conformational change and suggests a unifying mechanism for the CLC Cl–/H+ transport cycle. Tanmay S Chavan, et al. eLife. 2020;9:e53479. PMC7253180, F10

(A) Starting from state A, which reflects the structure seen in WT CLC-ec1, a single Cl– is bound, and Gluex is in the ‘middle’ position. Gluin and E113 are in a H-bonded configuration, restricting water access to the center of the protein. Moving clockwise, binding of Cl– from the intracellular side displaces Gluex by a ‘knock-on’ mechanism (), making it available for protonation from the extracellular side (State B). This protonation step generates state C, which reflects the structure seen in E148Q CLC-ec1, with Gluex in the ‘up’ conformation. A subsequent H+-induced conformational change generates a state D (captured in the QQQ mutant structure), which has an open extracellular vestibule and new positionings for Gluex and Gluin. Conformational dynamics of Gluin allows water pathways to connect Gluex directly to the intracellular bulk water, as in state E. From State E, deprotonation of Gluex promotes its return to the anion pathway, in competition with Cl– (state F). Binding of Cl– from the intracellular side, coordinated with inner-gate opening () (reflected by the dotted lines) generates the original state A. (B) The updated transport model is consistent with Cl–/H+ exchange seen in transporters that do not have a titratable residue at the Gluin position, such as cmCLC. The upper panel shows a structural overlay of QQQ and cmCLC, highlighting the positions of the Thr and Lys residues occurring at the Gluin and E113 positions respectively. The lower panel is a cartoon depiction of the water pathway.
